Trim17 (tripartite motif-containing 17)
Rattus norvegicus, UbiBrowser, known E3 ligase substrates

E3 family: RING

Substrates (1):
- Trim17 (tripartite motif-containing 17): PMID 22199232
